# 7beta-hydroxysteroid dehydrogenase (NADP+)
KEGG ortholog K23231
EC: 1.1.1.201

## Pathways
* Secondary bile acid biosynthesis (map00121)

## Functional classification
* Enzymes > 1. Oxidoreductases > 1.1  Acting on the CH-OH group of donors > 1.1.1  With NAD+ or NADP+ as acceptor > 1.1.1.201  7beta-hydroxysteroid dehydrogenase (NADP+)

## Cross-references
* COG: COG0300
* GO: 0047022

## References
* Lee JY et al. Contribution of the 7beta-hydroxysteroid dehydrogenase from Ruminococcus gnavus N53 to ursodeoxycholic acid formation in the human colon. J Lipid Res 54:3062-9 (2013) doi:10.1194/jlr.M039834
